Nat1, Flavin-dependent halogenase (MITE MITE0000477; uniprot F8QPG4, genpept ADM46362.1)

Organism: Streptomyces sp. CS
Cluster: naphthomycin A (MIBiG BGC0000106)
Cofactors: FAD
Halogenation of naphthomycin E in the naphthomycin A pathway. Cross complementation of nat1 by asm12 in their biosynthetic pathways, respectively.

Reaction 1: halogenation. Chlorination of naphthomycin E.
  C/C1=C/C=C\C=C\[C@H](C)[C@@H](O)CC(=O)/C(C)=C/C[C@H](O)/C=C/[C@H](C)[C@H](O)[C@@H](C)/C=C(\C)C(=O)c2c(O)c(C)cc3c2C(=O)C=C(NC1=O)C3=O => CC1=CC[C@H](O)C=C[C@H](C)[C@H](O)[C@@H](C)C=C(C)C(=O)c2c(O)c(C)cc3c2C(=O)C(Cl)=C(NC(=O)C(C)=CC=CC=C[C@H](C)[C@@H](O)CC1=O)C3=O (Single chlorination of C-30 of naphthomycin E to naphthomycin A) [intermediate]
  reaction SMARTS: [#6:1]\[#6@@:2]1-[#6@@:40](/[#8:41])-[#6:39]-[#6:37](=[#8:38])-[#6:36](-[#6:42])=[#6:35]-[#6:34]-[#6@:33](/[#8:43])-[#6:32]=[#6:31]-[#6@:30](\[#6:44])-[#6@:29](/[#8:45])-[#6@@:28](\[#6:46])-[#6:27]=[#6:26](-[#6:47])-[#6:24](=[#8:25])-[#6:23]2:[#6:16]3:[#6:17](:[#6:20]:[#6:21](-[#6:49]):[#6:22]:2-[#8:48])-[#6:18](=[#8:19])-[#6:12](=[#6:13]-[#6:14]-3=[#8:15])-[#7:11]-[#6:9](=[#8:10])-[#6:8](-[#6:50])=[#6:7]-[#6:6]=[#6:5]-[#6:4]=[#6:3]-1>>[#6:1]\[#6@@:2]1-[#6@@:40](/[#8:41])-[#6:39]-[#6:37](=[#8:38])-[#6:36](-[#6:42])=[#6:35]-[#6:34]-[#6@:33](/[#8:43])-[#6:32]=[#6:31]-[#6@:30](\[#6:44])-[#6@:29](/[#8:45])-[#6@@:28](\[#6:46])-[#6:27]=[#6:26](-[#6:47])-[#6:24](=[#8:25])-[#6:23]2:[#6:16]3:[#6:17](:[#6:20]:[#6:21](-[#6:49]):[#6:22]:2-[#8:48])-[#6:18](=[#8:19])-[#6:12](=[#6:13](-[Cl])-[#6:14]-3=[#8:15])-[#7:11]-[#6:9](=[#8:10])-[#6:8](-[#6:50])=[#6:7]-[#6:6]=[#6:5]-[#6:4]=[#6:3]-1
  evidence: Knock-out studies; doi:10.1039/C1MB05036B
Reaction 2: halogenation. Chlorination of proansamitocin (Putative Asm12 substrate) in the ansamitocin P-3 pathway 
  CO[C@@H]1/C=C/C=C(\C)Cc2cc(O)cc(c2)NC(=O)C[C@H](O)/C(C)=C/[C@H](C)[C@@H](O)CC1=O => CO[C@@H]1C=CC=C(C)Cc2cc(O)c(Cl)c(c2)NC(=O)C[C@H](O)C(C)=C[C@H](C)[C@@H](O)CC1=O (Single chlorination of proansamitocin) [intermediate]
  reaction SMARTS: [#6:1]\[#6@@:2]1-[#6@@:25](\[#8:26])-[#6:24]-[#6:22](=[#8:23])-[#6@:21](\[#8:27]-[#6:28])-[#6:20]=[#6:19]-[#6:18]=[#6:17](-[#6:29])-[#6:16]-[#6:14]2:[#6:15]:[#6:10](:[#6:11]:[#6:12](-[#8:30]):[#6:13]:2)-[#7:9]-[#6:7](=[#8:8])-[#6:6]-[#6@:5](/[#8:31])-[#6:4](-[#6:32])=[#6:3]-1>>[#6:1]\[#6@@:2]1-[#6@@:25](\[#8:26])-[#6:24]-[#6:22](=[#8:23])-[#6@:21](\[#8:27]-[#6:28])-[#6:20]=[#6:19]-[#6:18]=[#6:17](-[#6:29])-[#6:16]-[#6:14]2:[#6:15]:[#6:10](:[#6:11](-[Cl]):[#6:12](-[#8:30]):[#6:13]:2)-[#7:9]-[#6:7](=[#8:8])-[#6:6]-[#6@:5](/[#8:31])-[#6:4](-[#6:32])=[#6:3]-1
  evidence: Knock-out studies; doi:10.1039/C1MB05036B

References: doi:10.1039/C1MB05036B